Pathway: N(7)-methylguanine-tRNA biosynthesis
Organism: Xylella fastidiosa (strain Temecula1 / ATCC 700964)

Class: tRNA modification

Member: tRNA (guanine-N(7)-)-methyltransferase, gene trmB (PD_1876), UniProt Q87AE9, EC 2.1.1.33
  guanosine(46) in tRNA + S-adenosyl-L-methionine = N(7)-methylguanosine(46) in tRNA + S-adenosyl-L-homocysteine [RHEA:42708]
  Function: Catalyzes the formation of N(7)-methylguanine at position 46 (m7G46) in tRNA.
  Evidence for the pathway: by sequence model
